Prostaglandin G/H synthase 2 (gene PTGS2, UniProt O62698, BMDBP00044)

Organism: Bos taurus
Type: enzyme
EC: 1.14.99.1
General function: Involved in heme binding
Specific function: Converts arachidonate to prostaglandin H2 (PGH2), a committed step in prostanoid synthesis. Constitutively expressed in some tissues in physiological conditions, such as the endothelium, kidney and brain, and in pathological conditions, such as in cancer. PTGS2 is responsible for production of inflammatory prostaglandins. Up-regulation of PTGS2 is also associated with increased cell adhesion, phenotypic changes, resistance to apoptosis and tumor angiogenesis. In cancer cells, PTGS2 is a key step in the production of prostaglandin E2 (PGE2), which plays important roles in modulating motility, proliferation and resistance to apoptosis.

Pathways
Lipid metabolism; Prostaglandin biosynthesis

Associated metabolites
Iron; Heme